Organism: Homo sapiens
Modification: phosphorylation

Substrates and sites (the sources may list a subunit or partner of the modifying enzyme):
ABI1: Ser183 [HPRD, PhosphoSite, SIGNOR; PMID 21419341]; Ser216 [HPRD, PhosphoSite]; Ser222 [SIGNOR; PMID 21419341]; Ser225 [HPRD, PhosphoSite, SIGNOR, phosphoELM; PMID 21419341]; Thr265 [PhosphoSite]; Ser267 [PhosphoSite]; Ser392 [PhosphoSite]; Thr394 [PhosphoSite]; Ser410 [PhosphoSite]
ADAM17: Thr735 [PhosphoSite, REACH; PMID 18187448]
ADD1: Ser355 [PhosphoSite]; Ser358 [PhosphoSite]; Ser669 [PhosphoSite]; Ser707 [PhosphoSite]
ADD2: Ser592 [PhosphoSite]; Ser596 [PhosphoSite]; Ser600 [PhosphoSite]
AEBP1: Thr621 [SIGNOR; PMID 15654748]
AHNAK: Ser216 [SIGNOR; PMID 22028470]; Thr694 [SIGNOR; PMID 22028470]; Ser5099 [SIGNOR; PMID 22028470]; Ser5110 [SIGNOR; PMID 22028470]; Thr5794 [SIGNOR; PMID 22028470]
AKAP4: Thr265 [PhosphoSite, SIGNOR; PMID 27901058]
ALOX5: Ser272 [SIGNOR; PMID 12670876]; Ser664 [PhosphoSite, SIGNOR; PMID 12670876]
AMPH: Ser293 [SIGNOR; PMID 15262992]; Ser295 [SIGNOR; PMID 15262992]
APBB1: Ser175 [KEA, PhosphoNetworks, PhosphoSite, SIGNOR, phosphoELM; PMID 14697653]; Ser287 [KEA, PhosphoNetworks, PhosphoSite, SIGNOR, phosphoELM; PMID 14697653]; Ser347 [KEA, PhosphoNetworks, PhosphoSite, SIGNOR, phosphoELM; PMID 14697653]; Thr709 [KEA, PhosphoSite, SIGNOR, phosphoELM; PMID 14697653]
AR: Ser516 [HPRD, KEA, PhosphoSite, SIGNOR, phosphoELM; PMID 10318905, 18511414]
ARHGAP26: Ser685 [SIGNOR; PMID 9525907]
ARHGEF2: Thr678 [KEA; PMID 18211802]; Thr679 [HPRD, PhosphoSite, SIGNOR; PMID 19261619]
ARRB1: Ser404 [HPRD, KEA; PMID 17322306, 18767875, 19413330, 19651622, 20068231, 10347142, 9388255]; Ser412 [HPRD, KEA, PhosphoSite, REACH, SIGNOR, Sparser, phosphoELM; PMID 17322306, 18767875, 19413330, 19651622, 20068231, 10347142, 9388255, 15456867, 19153083]
ARRB2: Ser14 [PhosphoSite]; Thr276 [PhosphoSite]
ATF2: Thr69 [Reactome, SIGNOR; PMID 20068231]; Thr71 [HPRD, NCI-PID, PhosphoSite, REACH, Reactome, SIGNOR, dbPTM, phosphoELM; PMID 10777545, 12110590, 15192015, 15304344, 19647037, 17081983, 18669648, 19413330, 19690332, 21098032, 9430721]
ATP1A1: Ser16 [SIGNOR; PMID 14976217]
BAD: Ser75 [BEL-Large-Corpus, NCI-PID, PhosphoSite; PMID 10597268, 12566304]
BANP: Thr337 [PhosphoSite]; Thr352 [PhosphoSite]
BCL2: Thr56 [HPRD, PhosphoSite, SIGNOR, phosphoELM; PMID 10669763]; Thr69 [HPRD, PhosphoSite, REACH, phosphoELM; PMID 21785723]; Ser70 [HPRD, PhosphoSite, REACH, RLIMS-P, SIGNOR, Sparser, phosphoELM; PMID 10669763, 10677502, 11337027, 21785723, 23272207]; Thr74 [HPRD, PhosphoSite, SIGNOR, phosphoELM; PMID 10669763]; Ser87 [HPRD, KEA, PhosphoSite, RLIMS-P, SIGNOR, phosphoELM; PMID 10567572, 12039864, 15225643, 10669763, 23272207]
BCL2L11: Ser69 [BEL-Large-Corpus, HPRD, KEA, PhosphoSite, REACH, SIGNOR, phosphoELM; PMID 12818176, 14555991, 15486195, 17570479, 15212693, 28197631, 28474232]
BCL3: Ser122 [PhosphoSite, SIGNOR; PMID 28689659]
BCL6: Ser333 [PhosphoSite, SIGNOR, dbPTM; PMID 9649500]; Ser343 [PhosphoSite, SIGNOR, dbPTM; PMID 9649500]
BMF: Ser74 [HPRD, PhosphoSite, REACH, RLIMS-P, SIGNOR, Sparser; PMID 22258404, 28548464]; Ser77 [HPRD, PhosphoSite, REACH, RLIMS-P, SIGNOR, Sparser; PMID 22258404, 28548464]
BRAF: Ser151 [NCI-PID, REACH, Reactome, SIGNOR; PMID 14654779, 15664191, 19541618, 19933846, 21478863, 29335436]; Thr401 [HPRD, NCI-PID, PhosphoSite, Reactome, phosphoELM; PMID 14654779, 15664191, 19541618, 19933846]; Thr753 [KEA, NCI-PID, PhosphoSite, REACH, Reactome, SIGNOR, dbPTM; PMID 16508002, 14654779, 15664191, 19541618, 19933846, 29335436, 8621729, 19710016]
BTG2: Ser147 [dbPTM; PMID 15788397]
CAD: Thr456 [HPRD, KEA, PhosphoNetworks, PhosphoSite, SIGNOR, phosphoELM; PMID 12438317, 15890648]
CALD1: Ser534 [PhosphoSite]; Ser759 [SIGNOR; PMID 10514499]; Ser789 [PhosphoSite, SIGNOR; PMID 10514499]
CAPN2: Ser50 [KEA, NCI-PID, PhosphoSite, SIGNOR, phosphoELM; PMID 14993287, 10644690, 11319218]
CASP8: Ser387 [PhosphoSite, SIGNOR; PMID 24342355]; Ser446 [PhosphoSite]
CASP9: Thr125 [BEL-Large-Corpus, HPRD, KEA, PhosphoNetworks, PhosphoSite, SIGNOR, dbPTM, phosphoELM; PMID 12792650, 18669648, 17466630, 16888006]
CCDC88A: Ser233 [PhosphoSite]; Ser237 [PhosphoSite]
CCNB1: Ser126 [HPRD, PhosphoSite, phosphoELM]; Ser128 [HPRD, PhosphoSite, phosphoELM]
CD19: Tyr348 [HPRD, KEA, PhosphoSite, phosphoELM; PMID 10706702, 16497976]; Tyr378 [HPRD, KEA, PhosphoSite, phosphoELM; PMID 10706702]; Tyr409 [HPRD, KEA, PhosphoSite, phosphoELM; PMID 10706702, 10933394]; Tyr439 [HPRD, KEA, PhosphoSite, phosphoELM; PMID 10706702]
CDC42EP1: Ser113 [SIGNOR; PMID 22028470]; Ser195 [SIGNOR; PMID 22028470]
CDC42EP2: Ser101 [SIGNOR; PMID 22028470]
CDCA5: Ser79 [HPRD, PhosphoSite, phosphoELM]; Ser209 [HPRD, PhosphoSite, phosphoELM]
CDK2: Thr160 [HPRD, PhosphoSite, SIGNOR, phosphoELM; PMID 12359725]
CDKN1A: Thr57 [HPRD, PhosphoSite, REACH, SIGNOR, phosphoELM; PMID 19364816, 20519948, 28368408]; Ser98 [PhosphoSite]; Ser130 [HPRD, PhosphoSite, REACH, SIGNOR, phosphoELM; PMID 19364816, 20519948, 28368408]
CDKN1B: Ser10 [HPRD, PhosphoSite, SIGNOR, phosphoELM; PMID 10831586]; Ser178 [KEA, PhosphoNetworks, PhosphoSite, SIGNOR, phosphoELM; PMID 10831586]; Thr187 [BEL-Large-Corpus, HPRD, KEA, PhosphoNetworks, PhosphoSite, REACH, phosphoELM; PMID 10831586, 12042314, 12700233, 15735731, 9192873, 15212693, 23029392]
CEBPA: Ser21 [KEA, PhosphoSite, SIGNOR, phosphoELM; PMID 14701740]
CEBPB: Thr235 [HPRD, KEA, NCI-PID, PhosphoSite, REACH, SIGNOR, Sparser, phosphoELM; PMID 19413330, 8384717, 12213825, 16009338, 17570479, 10995751, 12048245, 15878863, 19723873, 21980398]
CEBPE: Thr74 [PhosphoSite, phosphoELM]
CENPE: Ser2605 [PhosphoSite]; Ser2608 [HPRD, PhosphoSite, phosphoELM]; Ser2639 [HPRD, PhosphoSite, phosphoELM]; Ser2654 [HPRD, PhosphoSite, phosphoELM]
CEP55: Ser425 [HPRD, KEA, PhosphoSite, REACH, SIGNOR, Sparser, dbPTM, phosphoELM; PMID 16198290, 16964243, 18669648, 18691976, 19413330, 19415658, 20068231, 17081983, 29743530, 31605944]; Ser428 [HPRD, KEA, PhosphoSite, REACH, SIGNOR, Sparser, dbPTM, phosphoELM; PMID 16198290, 18452278, 18669648, 18691976, 18767875, 19413330, 19415658, 19664994, 19691289, 20068231, 17081983, 29743530, 31605944]
CIC: Ser1389 [PhosphoSite]; Ser1409 [HPRD, PhosphoSite, SIGNOR, phosphoELM; PMID 21087211]
CIITA: Ser280 [PhosphoSite, SIGNOR; PMID 15210796, 18245089]; Ser288 [PhosphoSite, SIGNOR; PMID 15210796, 18245089]
CITED2: Ser85 [PhosphoSite, REACH, SIGNOR, Sparser; PMID 23082118]; Thr166 [PhosphoSite, REACH, SIGNOR, Sparser; PMID 23082118]; Thr175 [PhosphoSite, REACH, SIGNOR, Sparser; PMID 23082118]
COPS6: Ser148 [PhosphoSite, REACH; PMID 26267535]
CREBBP: Ser93 [PhosphoSite]
CRTC2: Ser238 [PhosphoSite]
CRTC3: Ser391 [PhosphoSite]
CRY1: Ser247 [KEA; PMID 15298678]
CRYAB: Ser45 [KEA; PMID 16928191]
CSNK2A1: Thr360 [HPRD, PhosphoSite, SIGNOR, phosphoELM; PMID 19941816]; Ser362 [HPRD, PhosphoSite, SIGNOR, phosphoELM; PMID 19941816]
CTNND1: Thr308 [PhosphoSite]; Thr310 [PhosphoSite]; Thr906 [PhosphoSite, SIGNOR; PMID 32010791]
CTTN: Ser368 [HPRD, PhosphoNetworks, PhosphoSite, phosphoELM]; Ser381 [HPRD, PhosphoNetworks, PhosphoSite, phosphoELM]; Ser405 [KEA, PhosphoSite, SIGNOR; PMID 17570479, 20444238, 21079800]; Ser418 [PhosphoSite, SIGNOR; PMID 20444238, 21079800]
DAPK1: Ser734 [HPRD, KEA, PhosphoNetworks, PhosphoSite, SIGNOR, dbPTM, phosphoELM; PMID 15616583]
DAZAP1: Thr269 [PhosphoSite, REACH, RLIMS-P, SIGNOR; PMID 16848763, 19285026, 24452013]; Thr315 [PhosphoSite, REACH, RLIMS-P, SIGNOR; PMID 16848763, 19285026, 24452013]
DDHD1: Ser727 [SIGNOR; PMID 11328814]
DHPS: Ser233 [PhosphoSite]
DLG2: Ser323 [PhosphoSite, Sparser; PMID 22618309]; Ser428 [PhosphoSite]
DMTN: Ser90 [PhosphoSite]; Ser96 [PhosphoSite]
DNM1L: Ser616 [PhosphoSite, REACH, Sparser; PMID 25658205, 27030341, 28548464, 28551804, 29337889, 29348461, 29397067, 30765600, 33807275]
DNMT3A: Ser255 [PhosphoSite]
DOCK1: Thr1772 [SIGNOR; PMID 22028470]
DUSP1: Ser296 [HPRD, KEA, PhosphoNetworks, PhosphoSite, SIGNOR, phosphoELM; PMID 16286470]; Ser323 [HPRD, KEA, PhosphoSite, SIGNOR, phosphoELM; PMID 16286470]; Ser359 [HPRD, KEA, PhosphoNetworks, PhosphoSite, SIGNOR, phosphoELM; PMID 10617468]; Ser364 [PhosphoNetworks, SIGNOR; PMID 10617468]
DUSP16: Ser446 [HPRD, KEA, PhosphoNetworks, PhosphoSite, SIGNOR, dbPTM, phosphoELM; PMID 12794087, 15689616]
DUSP5: Thr321 [PhosphoSite]; Ser346 [PhosphoSite]; Ser376 [PhosphoSite]
DUSP6: Ser159 [HPRD, KEA, PhosphoNetworks, PhosphoSite, REACH, SIGNOR, Sparser, phosphoELM; PMID 15632084, 22521266]; Ser197 [HPRD, KEA, PhosphoNetworks, PhosphoSite, RLIMS-P, SIGNOR; PMID 15632084]
DYNC1I2: Ser87 [SIGNOR; PMID 22028470]
DYNC1LI1: Ser516 [SIGNOR; PMID 22028470]
DYRK1B: Ser421 [PhosphoSite, REACH, RLIMS-P, SIGNOR; PMID 26346493]
EGFR: Thr693 [HPRD, KEA, PhosphoSite, SIGNOR, phosphoELM; PMID 15302935, 15901825, 1651323, 17081983, 17192257, 1939237, 2115882, 2543683, 3138233, 91332050, 1651322]
EIF2AK2: Thr451 [HPRD, PhosphoSite, SIGNOR, phosphoELM; PMID 9528799]
EIF2S1: Ser52 [HPRD, PhosphoSite, phosphoELM]
EIF4EBP1: Thr36 [KEA; PMID 17386266]; Thr37 [HPRD, KEA, PhosphoSite, SIGNOR, phosphoELM; PMID 11777913, 18669648, 19413330, 19651622, 19664995, 20068231, 10364159, 10405182, 10779345, 10942774, 11691836, 12370290, 12665511, 9092573, 9405468, 9465032]; Thr45 [SIGNOR; PMID 11777913]; Thr46 [HPRD, KEA, PhosphoSite, SIGNOR, phosphoELM; PMID 11777913, 18669648, 19413330, 19651622, 19664995, 20068231, 10364159, 10405182, 10779345, 10942774, 11691836, 12370290, 12665511, 9092573, 9405468, 9465032]; Ser65 [HPRD, KEA, PhosphoSite, SIGNOR, dbPTM, phosphoELM; PMID 11777913, 17287340, 18669648, 18767875, 19651622, 19664995, 20068231, 10942774, 11691836, 12105188, 12912989, 17081983, 8083223, 9092573, 9405468, 12747827, 18187866]; Thr70 [HPRD, KEA, PhosphoSite, SIGNOR, phosphoELM; PMID 12747827, 17287340, 18669648, 19651622, 19664995, 20068231, 10779345, 10942774, 11691836, 11777913, 12370290, 12665511, 12912989, 17081983, 9092573, 9405468]; Ser83 [HPRD, KEA, PhosphoSite, SIGNOR, phosphoELM; PMID 10779345, 18669648, 9092573, 9405468, 11691836]
EIF4G1: Ser1232 [PhosphoSite]
ELK1: Ser324 [NCI-PID, SIGNOR, dbPTM; PMID 7889942, 19690332]; Thr336 [NCI-PID, SIGNOR, dbPTM; PMID 7889942]; Thr353 [dbPTM; PMID 10637505]; Thr363 [dbPTM; PMID 10637505]; Thr368 [Sparser, dbPTM; PMID 10637505]; Ser383 [HPRD, KEA, NCI-PID, PhosphoNetworks, PhosphoSite, SIGNOR, Sparser, dbPTM, phosphoELM; PMID 11145955, 11309409, 12665513, 12947314, 15782123, 8262053, 8548291, 8887554, 9130707, 10716983, 15014501, 18334532, 7889942, 8007980, 8386592, 8477450, 8846788, 9927426, 10637505]; Ser389 [NCI-PID, SIGNOR, dbPTM; PMID 10716983, 15014501, 18334532, 7889942, 8007980, 8262053, 8386592, 8477450, 9927426, 10637505]; Thr417 [dbPTM; PMID 10637505]; Ser422 [NCI-PID, SIGNOR, dbPTM; PMID 7889942, 19690332]
EP300: Thr317 [PhosphoSite]; Thr938 [PhosphoSite]; Ser1038 [PhosphoSite]; Thr1960 [PhosphoSite]; Ser2039 [PhosphoSite]; Ser2279 [PhosphoSite, SIGNOR; PMID 17623675]; Ser2315 [PhosphoSite, SIGNOR; PMID 17623675]; Ser2366 [PhosphoSite, SIGNOR; PMID 17623675]
EPAS1: Ser484 [SIGNOR; PMID 35191554]; Ser672 [PhosphoSite]
ERBB2: Thr701 [PhosphoSite]
ERF: Ser161 [HPRD, KEA, PhosphoNetworks, PhosphoSite, SIGNOR, phosphoELM; PMID 10330152, 18669648]; Ser246 [HPRD, KEA, PhosphoNetworks, PhosphoSite, SIGNOR, phosphoELM; PMID 10330152, 14729966]; Ser251 [HPRD, KEA, PhosphoNetworks, PhosphoSite, SIGNOR, phosphoELM; PMID 10330152, 14729966]; Thr526 [HPRD, KEA, PhosphoNetworks, PhosphoSite, SIGNOR, dbPTM, phosphoELM; PMID 10330152, 18212344, 18669648, 19664994, 14729966, 16964243, 7588608, 19690332]
ESPL1: Ser1126 [HPRD, KEA, PhosphoNetworks, PhosphoSite, SIGNOR, phosphoELM; PMID 11747808]
ESR1: Ser104 [HPRD, PhosphoSite, REACH, SIGNOR, Sparser, phosphoELM; PMID 17615152, 18372406]; Ser106 [HPRD, PhosphoSite, REACH, SIGNOR, Sparser, phosphoELM; PMID 17615152, 18372406]; Ser118 [HPRD, KEA, PhosphoSite, REACH, SIGNOR, Sparser, phosphoELM; PMID 10409727, 10949034, 12093745, 12118371, 15059947, 15461668, 15528270, 16076840, 7491495, 7838153, 9528769, 12466266, 17615152, 18372406]; Thr311 [HPRD, PhosphoSite, phosphoELM]
ETS1: Thr38 [NCI-PID, PhosphoSite, REACH, RLIMS-P, Sparser; PMID 11570862, 11948414, 20361728, 21449613, 21494553, 23991633]; Thr82 [HPRD, PhosphoSite, phosphoELM]
ETS2: Thr72 [KEA; PMID 11027273, 9710599]
ETV3: Ser139 [SIGNOR, Sparser; PMID 22028470]
ETV6: Ser213 [SIGNOR; PMID 15060146]; Ser257 [SIGNOR; PMID 15060146]
EWSR1: Thr79 [PhosphoSite, SIGNOR; PMID 19076070]
EXOC7: Ser250 [HPRD, PhosphoSite, REACH, SIGNOR, Sparser, phosphoELM; PMID 22595671, 30917119]
FBXW7: Thr205 [PhosphoSite]
FGFR1: Ser777 [PhosphoSite, REACH, RLIMS-P, SIGNOR, Sparser; PMID 23405013, 27342992]; Ser808 [PhosphoSite]
FGFR2: Ser780 [PhosphoSite]
FHOD1: Ser498 [PhosphoSite]
FOS: Thr232 [HPRD, KEA, NCI-PID, PhosphoNetworks, PhosphoSite, SIGNOR, phosphoELM; PMID 7816602, 12972619]; Thr325 [HPRD, KEA, NCI-PID, PhosphoNetworks, PhosphoSite, SIGNOR, dbPTM, phosphoELM; PMID 12972619, 12134156, 16055710]; Thr331 [HPRD, KEA, NCI-PID, PhosphoNetworks, PhosphoSite, SIGNOR, dbPTM, phosphoELM; PMID 12972619, 12134156, 16055710]; Ser362 [SIGNOR, dbPTM; PMID 16055710, 7588633]; Ser374 [HPRD, KEA, NCI-PID, PhosphoNetworks, PhosphoSite, SIGNOR, dbPTM, phosphoELM; PMID 18452278, 20068231, 8248197, 12134156, 12972619, 7588633]
FOSL2: Ser320 [PhosphoSite]; Thr322 [PhosphoSite]
FOXO3: Ser12 [PhosphoSite, RLIMS-P; PMID 29445193]; Ser294 [PhosphoSite, SIGNOR; PMID 18204439]; Ser344 [PhosphoSite, SIGNOR; PMID 18204439]; Ser425 [PhosphoSite, SIGNOR; PMID 18204439]
GAB1: Thr312 [HPRD, KEA, PhosphoSite, SIGNOR; PMID 15379552]; Ser381 [HPRD, KEA, PhosphoSite, SIGNOR; PMID 15379552]; Ser454 [HPRD, KEA, PhosphoSite, SIGNOR; PMID 15379552]; Thr476 [HPRD, KEA, PhosphoNetworks, PhosphoSite, SIGNOR, phosphoELM; PMID 15379552]; Ser551 [HPRD, KEA, SIGNOR; PMID 15379552]; Ser567 [HPRD, KEA, SIGNOR; PMID 15379552]; Ser581 [HPRD, KEA, PhosphoSite; PMID 15379552]; Ser597 [HPRD, KEA; PMID 15379552]
GAB2: Ser585 [KEA; PMID 15356145]; Ser623 [HPRD, KEA, PhosphoSite, SIGNOR, phosphoELM; PMID 15356145]
GABBR1: Ser868 [SIGNOR; PMID 37686242]; Thr873 [SIGNOR; PMID 37686242]
GABRR1: Thr394 [HPRD, SIGNOR; PMID 12175859]; Ser434 [SIGNOR; PMID 12175859]; Ser435 [HPRD, SIGNOR; PMID 12175859]; Ser440 [HPRD; PMID 12175859]
GAP43: Ser151 [KEA; PMID 8077193]
GATA4: Ser105 [KEA, Sparser; PMID 11585926]
GATA6: Ser266 [HPRD, PhosphoSite, phosphoELM]
GIGYF2: Ser30 [SIGNOR; PMID 22028470]
GJA1: Ser255 [HPRD, KEA, PhosphoSite, SIGNOR, phosphoELM; PMID 12637502, 19664994, 8631994, 9535909, 15605363]; Ser279 [KEA, SIGNOR; PMID 12637502, 8631994, 9535909]; Ser282 [HPRD, KEA, PhosphoSite, SIGNOR, phosphoELM; PMID 12637502, 8631994, 9535905, 15605363, 9535909]
GLE1: Ser88 [PhosphoSite]; Ser92 [PhosphoSite]; Ser93 [PhosphoSite]; Ser99 [PhosphoSite]; Thr102 [PhosphoSite]
GLI1: Ser102 [SIGNOR; PMID 35831023]; Ser116 [SIGNOR; PMID 35831023]; Ser130 [SIGNOR; PMID 35831023]
GLRA1: Ser408 [PhosphoSite]
GORASP1: Ser274 [REACH, SIGNOR; PMID 15834132, 20083603]
GORASP2: Thr222 [HPRD, PhosphoSite, phosphoELM]; Thr225 [HPRD, KEA, PhosphoSite, SIGNOR, phosphoELM; PMID 11408587, 17287340, 18767875, 19413330, 19651622, 20068231, 17081983]
GRB10: Ser92 [HPRD, KEA; PMID 15952796]; Ser150 [HPRD, KEA, PhosphoNetworks, PhosphoSite, SIGNOR, phosphoELM; PMID 15952796]; Ser360 [HPRD, KEA; PMID 15952796, 18669648]; Ser372 [HPRD, KEA; PMID 15952796, 18669648]; Ser418 [HPRD, KEA, PhosphoNetworks, PhosphoSite, SIGNOR, dbPTM, phosphoELM; PMID 15952796, 18669648, 20068231, 18220336]; Ser430 [HPRD, KEA; PMID 15952796, 18669648, 20068231]; Ser476 [HPRD, KEA, PhosphoNetworks, PhosphoSite, SIGNOR, phosphoELM; PMID 15952796, 18669648, 20068231]
GRK2: Ser670 [HPRD, PhosphoSite, phosphoELM]
GSK3B: Ser9 [SIGNOR; PMID 28646232]; Thr43 [KEA, PhosphoNetworks, PhosphoSite, SIGNOR, phosphoELM; PMID 16039586]
GTF2I: Ser627 [PhosphoSite]; Ser633 [PhosphoSite]; Ser668 [HPRD, PhosphoSite, SIGNOR; PMID 10648599]; Ser674 [HPRD, PhosphoSite, SIGNOR; PMID 10648599]
H3-3B: Ser29 [KEA, SIGNOR; PMID 11278789, 12917630, 15994958]
H3C3: Ser29 [HPRD, phosphoELM]
HDAC6: Thr1031 [PhosphoSite]
HECTD3: Thr157 [PhosphoSite]
HELLS: Ser503 [PhosphoSite, Sparser; PMID 32994405]
HIF1A: Ser641 [PhosphoSite, SIGNOR; PMID 18519666]; Ser643 [PhosphoSite, SIGNOR; PMID 18519666]; Ser665 [PhosphoSite]; Ser667 [PhosphoSite]
HNRNPH1: Ser104 [SIGNOR; PMID 22028470]
HNRNPK: Ser284 [PhosphoSite]
HSF1: Ser307 [HPRD, PhosphoSite, REACH, Sparser, phosphoELM; PMID 12646186]; Ser326 [PhosphoSite]
HSF4: Ser298 [PhosphoSite]
IER3: Thr18 [HPRD, KEA, PhosphoSite, SIGNOR, dbPTM, phosphoELM; PMID 12356731]; Thr123 [dbPTM; PMID 12356731]; Ser126 [dbPTM; PMID 12356731]
IL16: Ser144 [KEA, phosphoELM; PMID 14768064]; Ser845 [PhosphoSite, SIGNOR, phosphoELM; PMID 14768064]
IL2RB: Thr476 [PhosphoSite]
ILKAP: Thr315 [KEA; PMID 15206906]; Thr333 [KEA; PMID 15206906]
IRS1: Ser312 [KEA, RLIMS-P, SIGNOR; PMID 15613682, 17242212, 22289259]; Ser616 [HPRD, KEA, PhosphoSite, SIGNOR, phosphoELM; PMID 14769130, 15001544, 16131083, 8626671]; Ser636 [HPRD, KEA, PhosphoSite, SIGNOR, phosphoELM; PMID 16131083, 19651622, 14769130, 15576463, 16099428, 16123357, 17081983, 8626671, 12510059]; Ser639 [PhosphoSite, phosphoELM]
IRX2: Ser46 [SIGNOR; PMID 15133517]; Ser64 [SIGNOR; PMID 15133517]
ITPR1: Ser436 [KEA; PMID 16925983]; Ser1765 [KEA; PMID 16925983]
JAK2: Ser523 [KEA, SIGNOR; PMID 16705160, 16705159]
JUN: Ser63 [NCI-PID, PhosphoSite, REACH; PMID 12881422, 22606284]; Ser73 [NCI-PID, PhosphoSite, REACH; PMID 12881422, 22606284]
JUND: Ser100 [SIGNOR; PMID 22327296]
KCND2: Thr602 [SIGNOR; PMID 11080179]; Thr607 [SIGNOR; PMID 11080179]; Ser616 [SIGNOR; PMID 11080179]
KDM4B: Thr305 [PhosphoSite, SIGNOR; PMID 28945223]; Ser352 [PhosphoSite, SIGNOR; PMID 28945223]; Ser566 [PhosphoSite, SIGNOR; PMID 28945223]; Ser622 [PhosphoSite]; Thr1065 [PhosphoSite, SIGNOR; PMID 28945223]
KHDRBS1: Ser58 [HPRD, KEA, PhosphoSite, SIGNOR, phosphoELM; PMID 12478298, 18691976, 19664995, 20068231]; Thr72 [SIGNOR; PMID 12478298]; Thr84 [HPRD, KEA, PhosphoSite, SIGNOR, phosphoELM; PMID 12478298]
KLC1: Ser460 [SIGNOR; PMID 21385839]
KLF8: Ser48 [PhosphoSite]
KRT8: Ser74 [HPRD, KEA, dbPTM; PMID 11781324, 11788583, 18691976, 19007248, 9211903, 15972820]; Ser102 [HPRD, PhosphoSite, phosphoELM]; Ser432 [PhosphoSite, SIGNOR, dbPTM; PMID 16554440, 18669648, 19369195, 9054461]
KSR1: Thr137 [HPRD, KEA, PhosphoSite, phosphoELM; PMID 18669648, 9858547]; Thr151 [HPRD, KEA, PhosphoSite; PMID 9858547]; Thr274 [KEA, NCI-PID; PMID 9858547, 19541618]; Ser320 [HPRD, KEA; PMID 9858547]; Ser334 [HPRD, NCI-PID; PMID 19541618, 9858547]
L1CAM: Ser1204 [HPRD, PhosphoSite, Reactome]; Ser1248 [HPRD, PhosphoSite, Reactome, phosphoELM]
LCK: Ser42 [HPRD, KEA, PhosphoSite, phosphoELM; PMID 8226850, 8506364]; Ser59 [HPRD, KEA, PhosphoNetworks, PhosphoSite, SIGNOR, phosphoELM; PMID 8506364, 8618896]
LIFR: Ser1044 [HPRD, KEA, PhosphoNetworks, PhosphoSite, SIGNOR, Sparser, phosphoELM; PMID 7777512, 30851421]
LIMA1: Ser362 [SIGNOR; PMID 23188829]; Ser604 [SIGNOR; PMID 23188829]
LIN28A: Ser200 [PhosphoSite, SIGNOR; PMID 28179426]
LIPE: Thr891 [HPRD, KEA, SIGNOR; PMID 11581251]
LYL1: Ser36 [PhosphoSite]
MAFA: Ser14 [HPRD, KEA, PhosphoSite, RLIMS-P, SIGNOR, dbPTM; PMID 11416124]; Ser65 [HPRD, KEA, PhosphoSite, SIGNOR, dbPTM; PMID 11416124]
MAP2K1: Thr286 [PhosphoNetworks, PhosphoSite]; Thr292 [HPRD, KEA, NCI-PID, PhosphoNetworks, PhosphoSite, RLIMS-P, Reactome, SIGNOR, phosphoELM; PMID 12594221, 8157000, 10567369, 9351825, 14993270, 17928366, 19219045, 8013650]; Thr386 [HPRD, KEA, PhosphoNetworks, PhosphoSite, REACH, RLIMS-P, SIGNOR, Sparser, phosphoELM; PMID 10567369, 8157000, 17254543]
[this protein]: Ser41 [HPRD, KEA; PMID 1378617]; Thr185 [HPRD, KEA, PhosphoSite, Reactome, SIGNOR, phosphoELM; PMID 1378617, 1712480, 17389395, 18669648, 18691976, 19415658, 19651622, 19901323, 20068231, 91184134, 11971971, 15935618, 9166761]; Tyr187 [HPRD, KEA, PhosphoSite, RLIMS-P, Reactome, SIGNOR, phosphoELM; PMID 16153436, 16497976, 17016520, 17389395, 18452278, 18578522, 18669648, 18691976, 18707149, 19415658, 19651622, 19901323, 20068231, 11971971, 1378617, 15592455, 15935618, 15972258, 16094384, 91184134, 1712480, 27083547]; Ser246 [PhosphoSite]
MAPK6: Ser189 [HPRD, PhosphoSite, phosphoELM]
MAPK7: Thr733 [PhosphoSite]
MAPKAPK2: Ser9 [KEA, PhosphoNetworks, PhosphoSite, phosphoELM; PMID 8846784]; Thr25 [HPRD, KEA, PhosphoNetworks, PhosphoSite, Sparser, phosphoELM; PMID 8846784]; Tyr63 [KEA; PMID 8846784]; Thr222 [HPRD, KEA, PhosphoNetworks, PhosphoSite, SIGNOR, phosphoELM; PMID 8846784]; Ser272 [HPRD, KEA, PhosphoSite, SIGNOR, phosphoELM; PMID 8846784]; Thr334 [HPRD, KEA, PhosphoNetworks, PhosphoSite, SIGNOR, phosphoELM; PMID 8846784]
MAPKAPK5: Thr182 [HPRD, KEA, PhosphoNetworks, PhosphoSite, SIGNOR, phosphoELM; PMID 9628874, 21666810]
MAPT: Ser46 [HPRD, PhosphoSite]; Thr50 [HPRD, PhosphoSite]; Thr117 [KEA; PMID 10737616, 9832145]; Thr123 [HPRD, KEA; PMID 11181841, 18510355, 7566346, 9199504, 9771888, 9832145]; Ser144 [HPRD, KEA; PMID 12226093, 12387894, 1330687, 19413330, 19415658, 7566346, 9199504, 9565682, 9771888, 9832145, 15302935]; Thr153 [PhosphoSite]; Thr175 [KEA, PhosphoSite; PMID 10737616, 9832145]; Thr181 [PhosphoSite]; Ser191 [PhosphoSite]; Ser199 [PhosphoSite]; Ser202 [HPRD, KEA, PhosphoSite; PMID 12226093, 12387894, 1330687, 19413330, 19415658, 7566346, 9199504, 9565682, 9771888, 9832145, 15302935]; Thr205 [PhosphoSite]; Thr212 [PhosphoSite]; Thr217 [PhosphoSite]; Thr231 [PhosphoSite]; Ser235 [PhosphoSite]; Ser396 [PhosphoSite, REACH; PMID 28066266]; Ser404 [PhosphoSite]; Ser422 [PhosphoSite]; Thr470 [HPRD, PhosphoSite]; Thr492 [HPRD, KEA, PhosphoSite; PMID 10737616, 9832145]; Thr498 [HPRD, KEA; PMID 11181841, 18510355, 7566346, 9199504, 9771888, 9832145]; Ser519 [HPRD, KEA, SIGNOR; PMID 12226093, 12387894, 1330687, 19413330, 19415658, 7566346, 9199504, 9565682, 9771888, 9832145, 15302935, 10737616]; Thr522 [SIGNOR; PMID 10737616]; Ser534 [HPRD, PhosphoSite]; Ser537 [HPRD, PhosphoSite, phosphoELM]; Thr540 [HPRD, PhosphoSite, phosphoELM]; Thr547 [HPRD, PhosphoSite, phosphoELM]; Thr552 [HPRD, PhosphoSite, phosphoELM]; Ser570 [HPRD, PhosphoSite, phosphoELM]; Ser721 [SIGNOR, Sparser; PMID 10737616, 30884818]; Ser731 [HPRD, PhosphoSite, phosphoELM]; Ser739 [HPRD, PhosphoSite, Sparser, phosphoELM; PMID 30884818]; Ser757 [HPRD, PhosphoSite]
MARCKS: Ser46 [PhosphoSite, REACH; PMID 30225354]
MBP: Thr99 [KEA, PhosphoNetworks; PMID 15380617, 1939237]; Thr125 [KEA; PMID 1939237]; Thr229 [HPRD, KEA, SIGNOR; PMID 12760422]; Thr232 [HPRD, KEA, PhosphoSite, SIGNOR, phosphoELM; PMID 12760422, 1939237, 16401070]
MCL1: Thr163 [HPRD, KEA, PhosphoNetworks, PhosphoSite, SIGNOR, dbPTM, phosphoELM; PMID 15241487, 16543145, 12223490, 18676833, 18220336]

Enzyme: MAPK1 (part 1 of 2)
Protein name: Mitogen-activated protein kinase 1